Drug: Vancomycin hydrochloride (JP18/USP)
KEGG drug D00926
Also called: Vancoled (TN); Vancocin (TN)

Properties:
  Formula: C66H75Cl2N9O24. HCl
  Exact mass: 1483.4069
  Mol weight: 1485.71

Efficacy:
  Antibacterial, Cell wall biosynthesis inhibitor

Diseases:
  Infections caused by methicillin-resistant staphylococci
  Staphylococcal infection
  Endocarditis caused by enterococci

Targets:
  peptidoglycan (D-Ala-D-Ala)

Pathways of the targets:
  Peptidoglycan biosynthesis (ko00550)

Class:
  Antibacterial
  DG01580  Glycopeptide antibiotic

Products:
  VANCOMYCIN (Sagent Pharmaceuticals), VANCOMYCIN HYDROCHLORIDE (ANI Pharmaceuticals), VANCOMYCIN HYDROCHLORIDE (ANI Pharmaceuticals), VANCOMYCIN HYDROCHLORIDE (Advanced Rx of Tennessee), VANCOMYCIN HYDROCHLORIDE (Amneal Pharmaceuticals NY LLC), VANCOMYCIN HYDROCHLORIDE (Ascend Laboratories), VANCOMYCIN HYDROCHLORIDE (BluePoint Laboratories), VANCOMYCIN HYDROCHLORIDE (Bryant Ranch Prepack), VANCOMYCIN HYDROCHLORIDE (Bryant Ranch Prepack), VANCOMYCIN HYDROCHLORIDE (Bryant Ranch Prepack), VANCOMYCIN HYDROCHLORIDE (Bryant Ranch Prepack), VANCOMYCIN HYDROCHLORIDE (Bryant Ranch Prepack), VANCOMYCIN HYDROCHLORIDE (Bryant Ranch Prepack), VANCOMYCIN HYDROCHLORIDE (Camber Pharmaceuticals), VANCOMYCIN HYDROCHLORIDE (Cameron Pharmaceuticals), VANCOMYCIN HYDROCHLORIDE (Eugia US LLC), VANCOMYCIN HYDROCHLORIDE (Eugia US LLC), VANCOMYCIN HYDROCHLORIDE (Eugia US LLC), VANCOMYCIN HYDROCHLORIDE (Fresenius Kabi USA), VANCOMYCIN HYDROCHLORIDE (Fresenius Kabi USA), VANCOMYCIN HYDROCHLORIDE (Fresenius Kabi USA), VANCOMYCIN HYDROCHLORIDE (Fresenius Kabi USA), VANCOMYCIN HYDROCHLORIDE (Fresenius Kabi USA), VANCOMYCIN HYDROCHLORIDE (Fresenius Kabi USA), VANCOMYCIN HYDROCHLORIDE (Fresenius Kabi), VANCOMYCIN HYDROCHLORIDE (Fresenius Kabi), VANCOMYCIN HYDROCHLORIDE (Fresenius Kabi), VANCOMYCIN HYDROCHLORIDE (GLENMARK PHARMACEUTICALS), VANCOMYCIN HYDROCHLORIDE (Gland Pharma Limited), VANCOMYCIN HYDROCHLORIDE (Gland Pharma Limited), VANCOMYCIN HYDROCHLORIDE (Gland Pharma Limited), VANCOMYCIN HYDROCHLORIDE (Henry Schein), VANCOMYCIN HYDROCHLORIDE (Heritage Pharmaceuticals Inc. d/b/a Avet Pharmaceuticals), VANCOMYCIN HYDROCHLORIDE (Hikma Pharmaceuticals USA), VANCOMYCIN HYDROCHLORIDE (Hikma Pharmaceuticals USA), VANCOMYCIN HYDROCHLORIDE (Hikma Pharmaceuticals USA), VANCOMYCIN HYDROCHLORIDE (Hikma Pharmaceuticals USA), VANCOMYCIN HYDROCHLORIDE (Hospira), VANCOMYCIN HYDROCHLORIDE (Hospira), VANCOMYCIN HYDROCHLORIDE (Hospira), VANCOMYCIN HYDROCHLORIDE (Hospira), VANCOMYCIN HYDROCHLORIDE (Hospira), VANCOMYCIN HYDROCHLORIDE (Lupin Pharmaceuticals), VANCOMYCIN HYDROCHLORIDE (Medimetriks Pharmaceuticals), VANCOMYCIN HYDROCHLORIDE (Meitheal Pharmaceuticals), VANCOMYCIN HYDROCHLORIDE (Meitheal Pharmaceuticals), VANCOMYCIN HYDROCHLORIDE (Meitheal Pharmaceuticals), VANCOMYCIN HYDROCHLORIDE (Mylan Institutional LLC), VANCOMYCIN HYDROCHLORIDE (Mylan Institutional LLC), VANCOMYCIN HYDROCHLORIDE (Mylan Institutional LLC), VANCOMYCIN HYDROCHLORIDE (NorthStar Rx LLC), VANCOMYCIN HYDROCHLORIDE (NorthStar Rx LLC), VANCOMYCIN HYDROCHLORIDE (Redpharm Drug), VANCOMYCIN HYDROCHLORIDE (SAMSON MEDICAL TECHNOLOGIES LLC), VANCOMYCIN HYDROCHLORIDE (Sagent Pharmaceuticals), VANCOMYCIN HYDROCHLORIDE (Sagent Pharmaceuticals), VANCOMYCIN HYDROCHLORIDE (Slate Run Pharmaceuticals), VANCOMYCIN HYDROCHLORIDE (Slate Run Pharmaceuticals), VANCOMYCIN HYDROCHLORIDE (Xellia Pharmaceuticals USA LLC), VANCOMYCIN HYDROCHLORIDE FOR ORAL SOLUTION (Wilshire Pharmaceuticals)

Classification:
  Anatomical Therapeutic Chemical (ATC) classification > A ALIMENTARY TRACT AND METABOLISM > A07 ANTIDIARRHEALS, INTESTINAL ANTIINFLAMMATORY/ANTIINFECTIVE AGENTS > A07A INTESTINAL ANTIINFECTIVES > A07AA Antibiotics > A07AA09 Vancomycin
  Anatomical Therapeutic Chemical (ATC) classification > J ANTIINFECTIVES FOR SYSTEMIC USE > J01 ANTIBACTERIALS FOR SYSTEMIC USE > J01X OTHER ANTIBACTERIALS > J01XA Glycopeptide antibacterials > J01XA01 Vancomycin
  Anatomical Therapeutic Chemical (ATC) classification > S SENSORY ORGANS > S01 OPHTHALMOLOGICALS > S01A ANTIINFECTIVES > S01AA Antibiotics > S01AA28 Vancomycin
  USP drug classification > Antibacterials > Antibacterials, Other > Vancomycin
  Therapeutic category of drugs in Japan > 6  Agents against pathologic organisms and parasites > 61  Antibiotics > 611  Acting mainly on gram-positive bacteria > 6113  Vancomycins
  Drug groups > Antibacterial > DG01580  Glycopeptide antibiotic > DG00086  Vancomycin
  Drug classes > Antibacterial > DG01580  Glycopeptide antibiotic
  Antimicrobials > Antibacterials > Cell wall biosynthesis inhibitor, other > Glycopeptide
  Drugs listed in the Japanese Pharmacopoeia > Chemicals

Comment:
  Vancomycin makes complex formation with D-alanyl-D-alanine of Peptidoglycan, and inhibites cross-link between protein and peptideglycan.
  Glycopeptide
  Therapeutic category: 6113
  ATC code: A07AA09 J01XA01 S01AA28
  Chemical structure group: DG00086
  Product (DG00086): D00926<JP/US>

Cross-references:
  CAS: 1404-93-9
  PubChem: 7847989
  LigandBox: D00926
  NIKKAJI: J480.230F
